Pathway: L-isoleucine biosynthesis
Organism: Pseudomonas putida (strain ATCC 700007 / DSM 6899 / JCM 31910 / BCRC 17059 / LMG 24140 / F1)

Class: Amino-acid biosynthesis

Sub-pathway: L-isoleucine from 2-oxobutanoate
Step 2 of 4: Ketol-acid reductoisomerase (NADP(+)), gene ilvC (Pput_4542), UniProt A5W952, EC 1.1.1.86
  (2R)-2,3-dihydroxy-3-methylbutanoate + NADP(+) = (2S)-2-acetolactate + NADPH + H(+) [RHEA:22068]
  (2R,3R)-2,3-dihydroxy-3-methylpentanoate + NADP(+) = (S)-2-ethyl-2-hydroxy-3-oxobutanoate + NADPH + H(+) [RHEA:13493]
  Cofactors: Mg(2+)
  Function: Involved in the biosynthesis of branched-chain amino acids (BCAA). Catalyzes an alkyl-migration followed by a ketol-acid reduction of (S)-2-acetolactate (S2AL) to yield (R)-2,3-dihydroxy-isovalerate. In the isomerase reaction, S2AL is rearranged via a Mg-dependent methyl migration to produce 3-hydroxy-3-methyl-2-ketobutyrate (HMKB). In the reductase reaction, this 2-ketoacid undergoes a metal-dependent reduction by NADPH to yield (R)-2,3-dihydroxy-isovalerate.
  Evidence for the pathway: by sequence model
Step 3 of 4: Dihydroxy-acid dehydratase, gene ilvD (Pput_5002), UniProt A5WAG2, EC 4.2.1.9
  (2R)-2,3-dihydroxy-3-methylbutanoate => 3-methyl-2-oxobutanoate + H2O [RHEA:24809]
  (2R,3R)-2,3-dihydroxy-3-methylpentanoate => (S)-3-methyl-2-oxopentanoate + H2O [RHEA:27694]
  Cofactors: [2Fe-2S] cluster, Mg(2+)
  Function: Functions in the biosynthesis of branched-chain amino acids. Catalyzes the dehydration of (2R,3R)-2,3-dihydroxy-3-methylpentanoate (2,3-dihydroxy-3-methylvalerate) into 2-oxo-3-methylpentanoate (2-oxo-3-methylvalerate) and of (2R)-2,3-dihydroxy-3-methylbutanoate (2,3-dihydroxyisovalerate) into 2-oxo-3-methylbutanoate (2-oxoisovalerate), the penultimate precursor to L-isoleucine and L-valine, respectively.
  Evidence for the pathway: by sequence model
